Causal activity model. Organism: Danio rerio.

1. activity of zdhhc17 [PMID 32502414]
   is causally upstream of or within habituation [PMID 32502414]

Gene products: zdhhc17

Model: habituation enabled by zdhhc17 Drer